# Carpronium
KEGG drug group DG01289

Class:
* Neuropsychiatric agent
* DG01490  Muscarinic cholinergic receptor agonist

Members:
* D01175  Carpronium chloride (JAN/INN)  <JP>
* D09752  Carpronium chloride hydrate (JAN)  <JP>
